Pathway: 2-deoxy-D-ribose 1-phosphate degradation
Organism: Staphylococcus aureus (strain NCTC 8325 / PS 47)

Class: Carbohydrate degradation

Sub-pathway: D-glyceraldehyde 3-phosphate and acetaldehyde from 2-deoxy-alpha-D-ribose 1-phosphate
Step 1 of 2: Phosphopentomutase, gene deoB (SAOUHSC_00101), UniProt Q2G227, EC 5.4.2.7
  2-deoxy-alpha-D-ribose 1-phosphate = 2-deoxy-D-ribose 5-phosphate [RHEA:27658]
  alpha-D-ribose 1-phosphate = D-ribose 5-phosphate [RHEA:18793]
  Cofactors: Mn(2+)
  Location: Cytoplasm
  Evidence for the pathway: by sequence model
